# LTA
Organism: Homo sapiens
Protein name: Lymphotoxin-alpha

Receptors in cell-cell communication lists:
1. TNFRSF14 (Tumor necrosis factor receptor superfamily member 14): listed by Baccin 2019 (via LIANA), CellCall (via LIANA), CellChatDB (via LIANA), CellChatDB v2, CellPhoneDB (via LIANA), CellPhoneDB v5, CellTalkDB, Cellinker (via LIANA), ConnectomeDB2025, EMBRACE (via LIANA), Guide to Pharmacology (via LIANA), ICELLNET (via LIANA), ICELLNET v2, LIANA consensus, LRdb, NicheNet v1, NicheNet v2, OmniPath ligrecextra, Pavlicev 2017, Qiao 2014, Ramilowski 2015, connectomeDB2020, iTALK; LT signalling; secreted signaling; KEGG: hsa04060; Signaling by Tumor necrosis factor; ligand-receptor; Cytokine: TNF; secreted ligand; literature supported; stimulation; PMID 7995952, 9153189, 9462508, 11164894, 16189514
2. TNFRSF1B (Tumor necrosis factor receptor superfamily member 1B): listed by Baccin 2019 (via LIANA), CellCall (via LIANA), CellChatDB (via LIANA), CellChatDB v2, CellPhoneDB (via LIANA), CellPhoneDB v5, CellTalkDB, Cellinker (via LIANA), ConnectomeDB2025, EMBRACE (via LIANA), Guide to Pharmacology (via LIANA), ICELLNET (via LIANA), ICELLNET v2, LIANA consensus, LRdb, NicheNet v1, NicheNet v2, OmniPath ligrecextra, Pavlicev 2017, Qiao 2014, Ramilowski 2015, connectomeDB2020, iTALK; LT signalling; secreted signaling; KEGG: hsa04060; Signaling by Tumor necrosis factor; ligand-receptor; Cytokine: TNF; secreted ligand; literature supported; stimulation; PMID 7995952, 9552007, 8123048, 2160731, 8182064, 1328224, 1310388
3. TNFRSF1A (Tumor necrosis factor receptor superfamily member 1A): listed by Baccin 2019 (via LIANA), CellChatDB (via LIANA), CellChatDB v2, CellPhoneDB (via LIANA), CellPhoneDB v5, CellTalkDB, Cellinker (via LIANA), ConnectomeDB2025, EMBRACE (via LIANA), Guide to Pharmacology (via LIANA), ICELLNET (via LIANA), ICELLNET v2, LIANA consensus, LRdb, NicheNet v1, NicheNet v2, OmniPath ligrecextra, Pavlicev 2017, Qiao 2014, Ramilowski 2015, connectomeDB2020, iTALK; LT signalling; secreted signaling; KEGG: hsa04060; Signaling by Tumor necrosis factor; ligand-receptor; Cytokine: TNF; secreted ligand; literature supported; stimulation; PMID 7995952, 8387891, 12387745, 8182064, 8171323, 16189514, 8288897, 1310388, 2170974, 8381494
4. LTBR (Tumor necrosis factor receptor superfamily member 3): listed by Baccin 2019 (via LIANA), CellPhoneDB (via LIANA), CellTalkDB, ConnectomeDB2025, EMBRACE (via LIANA), LRdb, NicheNet v1, NicheNet v2, OmniPath ligrecextra, Pavlicev 2017, Qiao 2014, Ramilowski 2015, connectomeDB2020, iTALK; secreted ligand; inferred from the human pair; literature supported; stimulation; PMID 8171323, 7594541, 7995952
5. CACHD1 (VWFA and cache domain-containing protein 1): listed by EMBRACE (via LIANA), LRdb, OmniPath ligrecextra, Ramilowski 2015, iTALK; putative
6. EDNRA (Endothelin-1 receptor): listed by EMBRACE (via LIANA), LRdb, OmniPath ligrecextra, Ramilowski 2015, iTALK; putative
7. RIPK1 (Receptor-interacting serine/threonine-protein kinase 1): listed by CellPhoneDB (via LIANA), CellTalkDB, LIANA consensus; PMID 32103204
8. LTB+LTBR: listed by Cellinker (via LIANA)
9. TNFRSF19 (Tumor necrosis factor receptor superfamily member 19): listed by OmniPath ligrecextra
10. TRAF2 (TNF receptor-associated factor 2): listed by NicheNet v1; predicted